Increase, Adipose lipolysis
Key event 2408, AOP-Wiki

Level of organisation: Tissue
Upstream events: Increase, Insulin resistance
Downstream events: Increased, Fatty acid influx

Part of:
- Increased 11β-Hydroxysteroid dehydrogenase type 1 activity leading to MASLD progression via insulin resistance-associated mitochondrial dysfunction (AOP 624, as key event)
- Increased 11β-Hydroxysteroid dehydrogenase type 1 activity leading to MASLD progression via insulin resistance-associated oxidative stress (AOP 625, as key event)
- Increased 11β-Hydroxysteroid dehydrogenase type 1 activity leading to MASLD progression via insulin resistance-associated endoplasmic reticulum stress (AOP 626, as key event)